Relations of Homo sapiens RPL3P2 in Comparative Toxicogenomics Database, through Pathway Commons

RPL3P2 is affected by 4,4'-sulfonyldiphenol [PMID 27685785]; N-methyl-4-phenylpyridinium [PMID 24810058].